Pathway figure: Metabolomics in Diabetes and Diabetic Complications: Insights from Epidemiological Studies
Paper: Metabolomics in Diabetes and Diabetic Complications: Insights from Epidemiological Studies. Qiao Jin, et al. Cells. 2021 Nov;10(11):2832. PMC8616415, F3

Caption: Tryptophan metabolic pathway and development and progression of CKD. Tryptophan is an essential amino acid that cannot be synthesized in the body. A minor fraction of tryptophan (<5%) is metabolized by the indole pathway to produce indoxyl sulfate. Most tryptophan (around 95%) is metabolized by the kynurenine pathway. Downstream metabolites of tryptophan, including indoxyl sulfate, kynurenic acid, picolinic acid, xanthurenic acid, quinolinic acid, and NAD, contribute to oxidative stress, inflammation, and immune response, which lead to the development and progression of CKD. CKD, chronic kidney disease; NAD, nicotinamide adenine dinucleotide.
